MNXR154527: Transport of AlaAsnLeu, Extracellular

Reaction: PMF (MNXM01) [side 1] + Alanyl-Asparaginyl-Leucine (MNXM744600) [side 1] = PMF (MNXM01) [side 2] + Alanyl-Asparaginyl-Leucine (MNXM744600) [side 2]
Mass and charge balanced. Transport between compartments.
Compounds:
- PMF (MNXM01; mnx:PMF), H, charge 1, SMILES [H+]
- Alanyl-Asparaginyl-Leucine (MNXM744600; biggM:alaasnleu), C13H24N4O5, charge 0, SMILES CC(C)CC(NC(=O)C(CC(N)=O)NC(=O)C(C)N)C(=O)O

The same reaction in each source database:
- BiGG ALAASNLEUt (Transport of AlaAsnLeu, Extracellular): H+ [cytosol] + Alanyl-Asparaginyl-Leucine [cytosol] = H+ [extracellular] + Alanyl-Asparaginyl-Leucine [extracellular]
- VMH ALAASNLEUt: h [extracellular] + Alanyl-Asparaginyl-Leucine [extracellular] => h [cytosol] + Alanyl-Asparaginyl-Leucine [cytosol]
